QTRT1
Organism: Homo sapiens

Complexes listed under this subunit:
QTRT1 x2 [PDB; PDB:6h45, PDB:6h42]